Reaction: NADH (MNXM10) + 15-tetracosenal (MNXM22837) = tetracosan-1-ol (MNXM33010) + NAD(+) (MNXM8)
Not balanced or not checked.

The same reaction in each source database:
- ModelSEED: NAD + 1-tetracosanol = NADH + 3 H+ + (15Z)-tetracos-15-enal

Names: alcohol dehydrogenase [NAD(P)+]; ALCOHOL-DEHYDROGENASE-NADP+-RXN.c.metaexp.CPD-14267_CPD-7874_NAD_NADH; alcohol dehydrogenase [NAD(P)]; alcohol:NAD(P)+ oxidoreductase; aldehyde reductase (NADPH/NADH); retinal reductase; alcohol dehydrogenase [NAD(P)(+)]
EC numbers: 1.1.1.71 (alcohol dehydrogenase [NAD(P)(+)])
Source identifiers: ModelSEED rxn36011
MetaNetX MNXR181346
